Interplay between HIF-1A and Notch during hypoxia
The Role of a Neurovascular Signaling Pathway Involving Hypoxia-Inducible Factor and Notch in the Function of the Central Nervous System. Seunghee Kim, et al. Biomol Ther (Seoul). 2020 Jan;28(1):45-57. PMC6939687, F2

Interplay between HIF-1α and Notch during hypoxia. The inactive Notch precursor is cleaved by a Furin-like convertase and translocates into the cell membrane. The binding to a Notch ligand induces a second cleavage by the ADAM (containing a disintegrin and metalloprotease) family, resulting in the formation of a membrane-tethered Notch truncated fragment, which is further processed at two sites by a presenilin-dependent γ-secretase complex; the Notch intracellular domain (NICD), the active form of the Notch receptor, is generated. In the absence of NICD, the CSL transcription factor represses Notch target gene transcription. Following NICD activation, CSL is converted into a transcriptional activator to stimulate transcription of the same genes. Upon hypoxia and activation of Notch, HIF-1α potentiates Notch signaling through interactions with the NICD and the CSL transcription factor, leading to maintenance of the stem cell state. In the presence of factor-inhibiting HIF-1α (FIH-1), HIF-1α becomes hydroxylated at asparagine. FIH-1 blocks the interaction of the HIF-1α with the transcriptional coactivator p300-CBP (CREB binding protein). NICD can sequester FIH-1, thereby preventing hydroxylation of HIF-1α and consequently enhancing HIF-1α recruitment to hypoxia-response element sites.

Automatic matches of the figure's words to Homo sapiens gene names (unchecked): CP, NRARP, SOX2, NAMPT
